One subsystem of iECP_1309, a genome-scale metabolic model of Escherichia coli 536: 140 reactions and 77 genes.

reaction | equation | compartment | EC | gene rule | PMID
2',3'-cyclic-nucleotide phosphodiesterase (UMP) (periplasm) | 2',3'-Cyclic UMP + H2O → 3 UMP + H+ | periplasm | 3.1.4.16 | ECP_4467 | -
3'-nucleotidase (UMP) (periplasm) | 3 UMP + H2O → Phosphate + Uridine | periplasm | 3.1.3.6 | ECP_4467 | -
2',3'-cyclic-nucleotide phosphodiesterase (CMP) (periplasm) | 2',3'-Cyclic CMP + H2O → 3 CMP + H+ | periplasm | 3.1.4.16 | ECP_4467 | -
3'-nucleotidase (CMP) (periplasm) | 3 CMP + H2O → Cytidine + Phosphate | periplasm | 3.1.3.6 | ECP_4467 | -
2',3'-cyclic-nucleotide phosphodiesterase (AMP) (periplasm) | 2',3'-Cyclic AMP + H2O → 3 AMP + H+ | periplasm | 3.1.4.16 | ECP_4467 | -
3'-nucleotidase (AMP) (periplasm) | 3 AMP + H2O → Adenosine + Phosphate | periplasm | 3.1.3.6 | ECP_4467 | -
2',3'-cyclic-nucleotide phosphodiesterase (GMP) (periplasm) | 2',3'-Cyclic GMP + H2O → Guanosine 3 phosphate + H+ | periplasm | 3.1.4.16 | ECP_4467 | -
3'-nucleotidase (GMP) (periplasm) | Guanosine 3 phosphate + H2O → Guanosine + Phosphate | periplasm | 3.1.3.6 | ECP_4467 | -
Adenylate kinase | AMP + ATP ⇌ 2 ADP | cytosol | 2.7.4.3 | ECP_0535 | -
Adentylate kinase (GTP) | AMP + GTP ⇌ ADP + GDP | cytosol | 2.7.4.10, 2.7.4.4 | ECP_0535 | -
Adenylate cyclase | ATP → CAMP + Diphosphate | cytosol | 4.6.1.1 | ECP_3999 | -
3',5'-cyclic-nucleotide phosphodiesterase | CAMP + H2O → AMP + H+ | cytosol | 3.1.4.53, 3.1.4.17 | ECP_1485 | -
ADPribose diphosphatase | ADPribose + H2O → AMP + 2 H+ + Alpha-D-Ribose 5-phosphate | cytosol | 3.6.1.13 | ECP_3483 or ECP_3126 | -
Ap4A synthetase | 2 ATP + H+ → P1,P4-Bis(5'-adenosyl) tetraphosphate + Diphosphate | cytosol | 2.7.7 | ECP_2883 | -
Ap4A hydrolase | P1,P4-Bis(5'-adenosyl) tetraphosphate + H2O → 2 ADP + 2 H+ | cytosol | 3.6.1.41 | ECP_0051 | -
Ap5A hydrolase | P1,P5-Bis(5'-adenosyl) pentaphosphate + H2O → ADP + ATP + 2 H+ | cytosol | 3.6.1.61 | ECP_0051 | -
AMP nucleosidase | AMP + H2O → Adenine + Alpha-D-Ribose 5-phosphate | cytosol | 3.2.2.4 | ECP_1955 | -
Adenine deaminase | Adenine + H2O + H+ → Hypoxanthine + Ammonium | cytosol | 3.5.4.2 | ECP_3871 | -
Hypoxanthine dehydrogenase | H2O + Hypoxanthine + Nicotinamide adenine dinucleotide → H+ + Nicotinamide adenine dinucleotide - reduced + Xanthine | cytosol | 1.17.1.4 | ECP_2860 and ECP_2861 and ECP_2862 | -
Purine-nucleoside phosphorylase (Xanthosine) | Phosphate + Xanthosine ⇌ Alpha-D-Ribose 1-phosphate + Xanthine | cytosol | 2.4.2.1, 2.4.2.- | ECP_2430 | -
Purine-nucleoside phosphorylase (Adenosine) | Adenosine + Phosphate ⇌ Adenine + Alpha-D-Ribose 1-phosphate | cytosol | 2.4.2.1 | ECP_4768 | -
Adenine phosphoribosyltransferase | Adenine + 5-Phospho-alpha-D-ribose 1-diphosphate → AMP + Diphosphate | cytosol | 2.4.2.8, 2.4.2.7 | ECP_0530 | -
Purine-nucleoside phosphorylase (Deoxyadenosine) | Deoxyadenosine + Phosphate ⇌ 2-Deoxy-D-ribose 1-phosphate + Adenine | cytosol | 2.4.2.1 | ECP_4768 | -
Deoxyuridine phosphorylase | Deoxyuridine + Phosphate ⇌ 2-Deoxy-D-ribose 1-phosphate + Uracil | cytosol | 2.4.2.3, 2.4.2.1, 2.4.2.4, 2.4.2.2 | ECP_4766 or ECP_4768 | -
Purine-nucleoside phosphorylase (Deoxyguanosine) | Deoxyguanosine + Phosphate ⇌ 2-Deoxy-D-ribose 1-phosphate + Guanine | cytosol | 2.4.2.1, 2.4.2.4 | ECP_2430 or ECP_4768 | -
Purine-nucleoside phosphorylase (Deoxyinosine) | Deoxyinosine + Phosphate ⇌ 2-Deoxy-D-ribose 1-phosphate + Hypoxanthine | cytosol | 2.4.2.1, 2.4.2.4 | ECP_2430 or ECP_4768 | -
Thymidine phosphorylase | Phosphate + Thymidine ⇌ 2-Deoxy-D-ribose 1-phosphate + Thymine | cytosol | 2.4.2.4, 2.4.2.2 | ECP_4766 | -
Hypoxanthine phosphoribosyltransferase (Hypoxanthine) | Hypoxanthine + 5-Phospho-alpha-D-ribose 1-diphosphate → IMP + Diphosphate | cytosol | 2.4.2.8 | ECP_0267 or ECP_0133 | -
5'-nucleotidase (IMP) | H2O + IMP → Inosine + Phosphate | cytosol | 3.1.3.5, 3.1.3.99 | ECP_2726 | -
Inosine hydrolase | H2O + Inosine → Hypoxanthine + D-Ribose | cytosol | 3.2.2.8, 3.2.2.2, 3.2.2.1 | ECP_0028 | -
Purine-nucleoside phosphorylase (Inosine) | Inosine + Phosphate ⇌ Hypoxanthine + Alpha-D-Ribose 1-phosphate | cytosol | 2.4.2.15, 2.4.2.1 | ECP_2430 or ECP_4768 | -
Purine-nucleoside phosphorylase (Guanosine) | Guanosine + Phosphate ⇌ Guanine + Alpha-D-Ribose 1-phosphate | cytosol | 2.4.2.15, 2.4.2.1 | ECP_2430 or ECP_4768 | -
Guanine deaminase | Guanine + H2O + H+ → Ammonium + Xanthine | cytosol | 3.5.4.3 | ECP_2877 | -
Xanthine dehydrogenase | H2O + Nicotinamide adenine dinucleotide + Xanthine → H+ + Nicotinamide adenine dinucleotide - reduced + Urate | cytosol | 1.17.1.4 | ECP_2860 and ECP_2861 and ECP_2862 | -
Xanthine phosphoribosyltransferase | 5-Phospho-alpha-D-ribose 1-diphosphate + Xanthine → Diphosphate + Xanthosine 5'-phosphate | cytosol | 2.4.2.8, 2.4.2.22 | ECP_0267 | -
5'-nucleotidase (XMP) | H2O + Xanthosine 5'-phosphate → Phosphate + Xanthosine | cytosol | 3.1.3.5 | ECP_2726 | -
Xanthosine hydrolase | H2O + Xanthosine → D-Ribose + Xanthine | cytosol | 3.2.2.1 | ECP_0028 | -
Guanine phosphoribosyltransferase | Guanine + 5-Phospho-alpha-D-ribose 1-diphosphate → GMP + Diphosphate | cytosol | 2.4.2.8, 2.4.2.7, 2.4.2.22 | ECP_0267 or ECP_0133 | -
Guanylate kinase (GMP:ATP) | ATP + GMP ⇌ ADP + GDP | cytosol | 2.7.4.8 | ECP_3746 | -
5'-nucleotidase (GMP) | GMP + H2O → Guanosine + Phosphate | cytosol | 3.1.3.5 | ECP_2726 | -
Guanosine kinase | ATP + Guanosine → ADP + GMP + H+ | cytosol | 2.7.1.73 | ECP_0538 | -
Pyrimidine-nucleoside phosphorylase (uracil) | Phosphate + Uridine ⇌ Alpha-D-Ribose 1-phosphate + Uracil | cytosol | 2.4.2.3, 2.4.2.2 | ECP_4040 | -
Dihydrouracil dehydrogenase (NAD) | 5,6-dihydrouracil + Nicotinamide adenine dinucleotide ⇌ H+ + Nicotinamide adenine dinucleotide - reduced + Uracil | cytosol | 1.3.1.1 | ECP_2186 and ECP_2185 | -
Pyrimidine oxygenase | H+ + Nicotinamide adenine dinucleotide - reduced + O2 + Uracil → Nicotinamide adenine dinucleotide + Ureidoacrylate peracid | cytosol | - | ECP_1011 and ECP_1006 | -
Peroxyureidoacrylate hydrolase | H2O + Ureidoacrylate peracid → Carbamate + H+ + Peroxyaminoacrylate | cytosol | 3.5.1.110 | ECP_1010 | -
Carbamate deaminase | Carbamate + 2 H+ → CO2 + Ammonium | cytosol | 4.2.1.104, 3.5.1.110 | none (spontaneous) | -
Peroxyaminoacrylate reductase | Nicotinamide adenine dinucleotide - reduced + Peroxyaminoacrylate → 3-Aminoacrylate + H2O + Nicotinamide adenine dinucleotide | cytosol | - | ECP_1009 | -
3-aminoacrylate hydrolase | 3-Aminoacrylate + H2O + H+ → Malonate semialdehyde + Ammonium | cytosol | 3.5.1.- | ECP_1008 | -
Malonic semialdehyde reductase | H+ + Malonate semialdehyde + Nicotinamide adenine dinucleotide phosphate - reduced → 3-Hydroxypropanoate + Nicotinamide adenine dinucleotide phosphate | cytosol | 1.1.1.298, 1.1.1.- | ECP_1007 or ECP_1523 | -
Uracil phosphoribosyltransferase | 5-Phospho-alpha-D-ribose 1-diphosphate + Uracil → Diphosphate + UMP | cytosol | 2.4.2.9 | ECP_2500 | -
5'-nucleotidase (UMP) | H2O + UMP → Phosphate + Uridine | cytosol | 3.1.3.5 | ECP_2726 or ECP_4757 | -
Uridine kinase (GTP:Uridine) | GTP + Uridine → GDP + H+ + UMP | cytosol | 2.7.1.48 | ECP_2106 | -
UMP kinase | ATP + UMP ⇌ ADP + UDP | cytosol | 2.7.4.4, 2.7.4.22, 2.7.4.14 | ECP_0921 or ECP_0179 | -
Insosine kinase | ATP + Inosine → ADP + H+ + IMP | cytosol | 2.7.1.73 | ECP_0538 | -
ATP amine hydrolysis (spontaneous) | ATP + H2O + H+ → ITP + Ammonium | cytosol | 3.5.4.17, 3.5.4.18 | none (spontaneous) | -
Adentylate kinase (ITP) | AMP + ITP ⇌ ADP + IDP | cytosol | - | ECP_0535 | -
Nucleoside triphosphate pyrophosphorylase (itp) | H2O + ITP → H+ + IMP + Diphosphate | cytosol | 3.6.1.8, 3.6.1.-, 3.6.1.9 | ECP_2948 | -
Nucleoside-triphosphatase (ITP) | H2O + ITP → H+ + IDP + Phosphate | cytosol | 3.6.1.5 | ECP_4405 or ECP_4780 | -
CMP nucleosidase | CMP + H2O → Cytosine + Alpha-D-Ribose 5-phosphate | cytosol | 3.2.2.10 | - | -
Cytosine deaminase | Cytosine + H2O + H+ → Ammonium + Uracil | cytosol | 3.5.4.1 | ECP_0412 | -
Cytidylate kinase (CMP) | ATP + CMP ⇌ ADP + CDP | cytosol | 2.7.4.25, 2.7.4.14 | ECP_0921 | -
Nucleoside-diphosphate kinase (ATP:CDP) | ATP + CDP ⇌ ADP + CTP | cytosol | 2.7.4.6 | ECP_2523 or ECP_0535 | -
Nucleoside-triphosphatase (CTP) | CTP + H2O → CDP + H+ + Phosphate | cytosol | 3.6.1.5, 3.6.1.15 | ECP_4405 | -
Ribonucleoside-diphosphate reductase (CDP) | CDP + Reduced thioredoxin → DCDP + H2O + Oxidized thioredoxin | cytosol | 1.17.4.1 | ((ECP_2277 and ECP_2278) and ECP_3973) or ((ECP_2277 and ECP_2278) and ECP_2584) | -
Cytidylate kinase (dCMP) | ATP + DCMP ⇌ ADP + DCDP | cytosol | 2.7.4.13, 2.7.4.14, 2.7.4.25 | ECP_0921 | -
Nucleoside-diphosphate kinase (ATP:dCDP) | ATP + DCDP ⇌ ADP + DCTP | cytosol | 2.7.4.6 | ECP_0535 or ECP_2523 | -
DCTP deaminase | DCTP + H2O + H+ → DUTP + Ammonium | cytosol | 3.5.4.13 | ECP_2105 | -
DUTP diphosphatase | DUTP + H2O → DUMP + H+ + Diphosphate | cytosol | 3.6.1.-, 3.6.1.23, 3.6.1.9 | ECP_3738 or ECP_2294 | -
5'-nucleotidase (dUMP) | DUMP + H2O → Deoxyuridine + Phosphate | cytosol | 3.1.3.5, 3.1.3.89 | ECP_2330 or ECP_2726 or ECP_4757 | -
Deoxyuridine kinase (ATP:Deoxyuridine) | ATP + Deoxyuridine → ADP + DUMP + H+ | cytosol | 2.7.1.145, 2.7.1.21 | ECP_1285 | -
Thymidylate synthase | DUMP + 5,10-Methylenetetrahydrofolate → 7,8-Dihydrofolate + DTMP | cytosol | 2.1.1.45 | ECP_2840 | -
DTMP kinase | ATP + DTMP ⇌ ADP + DTDP | cytosol | 2.7.4.13, 2.7.4.12, 2.7.4.9 | ECP_1090 | -
Nucleoside-diphosphate kinase (ATP:dTDP) | ATP + DTDP ⇌ ADP + DTTP | cytosol | 2.7.4.6 | ECP_0535 or ECP_2523 | -
Nucleoside triphosphate pyrophosphorylase (dttp) | DTTP + H2O → DTMP + H+ + Diphosphate | cytosol | 3.6.1.19, 3.6.1.9 | ECP_2762 or ECP_2294 | -
5'-nucleotidase (dTMP) | DTMP + H2O → Phosphate + Thymidine | cytosol | 3.1.3.35, 3.1.3.89, 3.1.3.5 | ECP_2330 or ECP_2726 or ECP_4757 | -
Thymidine kinase (ATP:thymidine) | ATP + Thymidine → ADP + DTMP + H+ | cytosol | 2.7.1.145, 2.7.1.21 | ECP_1285 | -
Uridylate kinase (dUMP) | ATP + DUMP ⇌ ADP + DUDP | cytosol | 2.7.4.13, 2.7.4.4, 2.7.4.9 | ECP_0179 | -
Nucleoside-diphosphate kinase (ATP:dUDP) | ATP + DUDP ⇌ ADP + DUTP | cytosol | 2.7.4.6 | ECP_2523 or ECP_0535 | -
Nucleoside triphosphate pyrophosphorylase (dctp) | DCTP + H2O → DCMP + H+ + Diphosphate | cytosol | 3.6.1.9, 3.6.1.12, 3.6.1.65 | ECP_2762 or ECP_2294 or ECP_1705 | -
5'-nucleotidase (dCMP) | DCMP + H2O → Deoxycytidine + Phosphate | cytosol | 3.1.3.5, 3.1.3.89 | ECP_2726 or ECP_2330 | -
Deoxycytidine deaminase | Deoxycytidine + H2O + H+ → Deoxyuridine + Ammonium | cytosol | 3.5.4.5 | ECP_2182 | -
Ribonucleoside-diphosphate reductase (CDP) (glutaredoxin) | CDP + Glutaredoxin (reduced) → DCDP + Glutaredoxin (oxidized) + H2O | cytosol | - | (ECP_0863 and (ECP_2640 and ECP_2641)) or (ECP_3711 and (ECP_2640 and ECP_2641)) or (ECP_1599 and (ECP_2640 and ECP_2641)) or (ECP_1056 and (ECP_2640 and ECP_2641)) | -
Nucleoside triphosphate pyrophosphorylase (ctp) | CTP + H2O → CMP + H+ + Diphosphate | cytosol | 3.6.1.8, 3.6.1.9, 3.6.1.65 | ECP_1705 or ECP_2762 | -
Ribonucleoside-triphosphate reductase (CTP) (flavodoxin) | CTP + 2 Flavodoxin reduced + 2 H+ → DCTP + 2 Flavodoxin semi oxidized + H2O | cytosol | - | (ECP_0705 and ECP_4133 and ECP_4487 and ECP_4486) or (ECP_2888 and ECP_4133 and ECP_4487 and ECP_4486) or (ECP_0705 and ECP_4487) or (ECP_2888 and ECP_4487) | -
GTP amine hydrolysis (spontaneous) | GTP + H2O + H+ → Ammonium + XTP | cytosol | - | none (spontaneous) | -
Nucleoside-triphosphatase (XTP) | H2O + XTP → H+ + Phosphate + XDP | cytosol | 3.6.1 | ECP_4780 | -
Nucleoside triphosphate pyrophosphorylase (xtp) | H2O + XTP → H+ + Diphosphate + Xanthosine 5'-phosphate | cytosol | 3.6.1.66, 3.6.1.- | ECP_2948 | -
Guanylate cyclase | GTP → 3',5'-Cyclic GMP + Diphosphate | cytosol | 4.6.1.2, 4.6.1.1 | - | -
3',5'-cyclic-nucleotide phosphodiesterase | 3',5'-Cyclic GMP + H2O → GMP + H+ | cytosol | 3.1.4.35, 3.1.4.17 | ECP_1485 | -
Gp4G hydrolase | P1,P4-Bis(5'-guanosyl) tetraphosphate + H2O → 2 GDP + 2 H+ | cytosol | - | ECP_0051 | -
Nucleoside-diphosphate kinase (ATP:GDP) | ATP + GDP ⇌ ADP + GTP | cytosol | 2.7.4.6 | ECP_0535 or ECP_2523 | -
Nucleoside-diphosphate kinase (ATP:UDP) | ATP + UDP ⇌ ADP + UTP | cytosol | 2.7.4.6 | ECP_0535 or ECP_2523 | -
Nucleoside triphosphate pyrophosphorylase (utp) | H2O + UTP → H+ + Diphosphate + UMP | cytosol | 3.6.1.8, 3.6.1.9 | ECP_2762 | -
Ribonucleoside-triphosphate reductase (UTP) (flavodoxin) | 2 Flavodoxin reduced + 2 H+ + UTP → DUTP + 2 Flavodoxin semi oxidized + H2O | cytosol | - | (ECP_0705 and ECP_4133 and ECP_4487 and ECP_4486) or (ECP_2888 and ECP_4133 and ECP_4487 and ECP_4486) or (ECP_0705 and ECP_4487) or (ECP_2888 and ECP_4487) | -
Nicotinate-nucleotide adenylyltransferase | ATP + H+ + Nicotinate D-ribonucleotide ⇌ Deamino-NAD+ + Diphosphate | cytosol | 2.7.7.18, 2.7.7.1 | ECP_0669 | -
Nucleoside triphosphate pyrophosphorylase (atp) | ATP + H2O → AMP + H+ + Diphosphate | cytosol | 3.6.1.8, 3.6.1.9 | ECP_2762 | -
Nucleoside triphosphate tripolyhydrolase | GTP + H2O → Guanosine + Inorganic triphosphate | cytosol | - | ECP_0170 | -
5'-nucleotidase (XMP) | H2O + Xanthosine 5'-phosphate → Phosphate + Xanthosine | periplasm | 3.1.3.5 | ECP_0541 or ECP_4283 | -
5'-nucleotidase (IMP) | H2O + IMP → Inosine + Phosphate | periplasm | 3.1.3.5, 3.1.3.99 | ECP_0541 or ECP_4283 | -
5'-nucleotidase (dIMP) (periplasm) | DIMP C10H12N4O7P + H2O → Deoxyinosine + Phosphate | periplasm | - | ECP_0541 or ECP_4283 | -
5'-nucleotidase (dUMP) | DUMP + H2O → Deoxyuridine + Phosphate | periplasm | 3.1.3.5, 3.1.3.89 | ECP_0541 or ECP_4283 | -
5'-nucleotidase (UMP) | H2O + UMP → Phosphate + Uridine | periplasm | 3.1.3.5 | ECP_0541 or ECP_4283 | -
5'-nucleotidase (dCMP) | DCMP + H2O → Deoxycytidine + Phosphate | periplasm | 3.1.3.5, 3.1.3.89 | ECP_0541 or ECP_4283 | -
5'-nucleotidase (CMP) | CMP + H2O → Cytidine + Phosphate | cytosol | 3.1.3.5, 3.1.3.91 | ECP_2726 | -
Cytidine deaminase | Cytidine + H2O + H+ → Ammonium + Uridine | cytosol | 3.5.4.5 | ECP_2182 | -
Cytidine kinase (GTP) | Cytidine + GTP → CMP + GDP + H+ | cytosol | 2.7.1.48, 2.7.1.213 | ECP_2106 | -
5'-nucleotidase (CMP) | CMP + H2O → Cytidine + Phosphate | periplasm | 3.1.3.5, 3.1.3.91 | ECP_0541 or ECP_4283 | -
5'-nucleotidase (dTMP) | DTMP + H2O → Phosphate + Thymidine | periplasm | 3.1.3.35, 3.1.3.89, 3.1.3.5 | ECP_0541 or ECP_4283 | -
5'-nucleotidase (dAMP) | DAMP + H2O → Deoxyadenosine + Phosphate | periplasm | 3.1.3.5, 3.1.3.89 | ECP_0541 or ECP_4283 | -
5'-nucleotidase (AMP) | AMP + H2O → Adenosine + Phosphate | cytosol | 3.1.3.5 | ECP_2726 | -
Adenosine deaminase | Adenosine + H2O + H+ → Inosine + Ammonium | cytosol | 3.5.4.4 | ECP_1567 | -
Adenosine kinase | Adenosine + ATP → ADP + AMP + H+ | cytosol | 2.7.1.74, 2.7.1.20 | ECP_0535 | -
5'-nucleotidase (AMP) | AMP + H2O → Adenosine + Phosphate | periplasm | 3.1.3.5 | ECP_0541 or ECP_4283 | -
5'-nucleotidase (dGMP) | DGMP + H2O → Deoxyguanosine + Phosphate | periplasm | 3.1.3.5, 3.1.3.89 | ECP_0541 or ECP_4283 | -
5'-nucleotidase (GMP) | GMP + H2O → Guanosine + Phosphate | periplasm | 3.1.3.5 | ECP_0541 or ECP_4283 | -
Nucleoside-triphosphatase (GTP) | GTP + H2O → GDP + H+ + Phosphate | cytosol | 3.6.1.5, 3.6.5.5, 3.6.1.15, 3.6.5.3, 3.6.5.1, 3.6.5.2, 3.6.5.6, 3.6.5.4 | ECP_4405 | -
Nucleoside-triphosphatase (GTP) (periplasm) | GTP + H2O → GDP + H+ + Phosphate | periplasm | 3.6.1.5, 3.6.5.5, 3.6.1.15, 3.6.5.3, 3.6.5.1, 3.6.5.2, 3.6.5.6, 3.6.5.4 | ECP_0985 | -
Nucleoside triphosphate pyrophosphorylase (gtp) | GTP + H2O → GMP + H+ + Diphosphate | cytosol | 3.6.1.8, 3.6.1.-, 3.6.1.9 | ECP_0101 or ECP_2762 | -
Ribonucleoside-diphosphate reductase (ADP) | ADP + Reduced thioredoxin → DADP + H2O + Oxidized thioredoxin | cytosol | 1.17.4.1 | ((ECP_2277 and ECP_2278) and ECP_2584) or ((ECP_2277 and ECP_2278) and ECP_3973) | -
Deoxyadenylate kinase | ATP + DAMP ⇌ ADP + DADP | cytosol | 2.7.4.11, 2.7.4.13, 2.7.4.3 | ECP_0535 | -
Nucleoside-diphosphate kinase (ATP:dADP) | ATP + DADP ⇌ ADP + DATP | cytosol | 2.7.4.6 | ECP_0535 or ECP_2523 | -
DATP amine hydrolysis (spontaneous) | DATP + H2O + H+ → DITP(4-) + Ammonium | cytosol | - | none (spontaneous) | -
Nucleoside-triphosphatase (dITP) | DITP(4-) + H2O → DIDP; 2'-deoxyinosine-5'-diphosphate(3-) + H+ + Phosphate | cytosol | - | ECP_4780 | -
Nucleoside triphosphate pyrophosphorylase (ditp) | DITP(4-) + H2O → DIMP C10H12N4O7P + H+ + Diphosphate | cytosol | 3.6.1.66, 3.6.1.- | ECP_2948 | -
5'-nucleotidase (dIMP) | DIMP C10H12N4O7P + H2O → Deoxyinosine + Phosphate | cytosol | - | ECP_2330 or ECP_2726 | -
Nucleoside triphosphate pyrophosphorylase (datp) | DATP + H2O → DAMP + H+ + Diphosphate | cytosol | 3.6.1.19, 3.6.1.9 | ECP_2762 or ECP_1809 | -
5'-nucleotidase (dAMP) | DAMP + H2O → Deoxyadenosine + Phosphate | cytosol | 3.1.3.5, 3.1.3.89 | ECP_2330 or ECP_2726 | -
Deoxyadenosine deaminase | Deoxyadenosine + H2O + H+ → Deoxyinosine + Ammonium | cytosol | 3.5.4.4 | ECP_1567 | -
Ribonucleoside-diphosphate reductase (ADP) (glutaredoxin) | ADP + Glutaredoxin (reduced) → DADP + Glutaredoxin (oxidized) + H2O | cytosol | - | (ECP_1056 and (ECP_2640 and ECP_2641)) or (ECP_3711 and (ECP_2640 and ECP_2641)) or (ECP_1599 and (ECP_2640 and ECP_2641)) or (ECP_0863 and (ECP_2640 and ECP_2641)) | -
Ribonucleoside-diphosphate reductase (GDP) | GDP + Reduced thioredoxin → DGDP + H2O + Oxidized thioredoxin | cytosol | 1.17.4.1 | ((ECP_2277 and ECP_2278) and ECP_3973) or ((ECP_2277 and ECP_2278) and ECP_2584) | -
Deoxyguanylate kinase (dGMP:ATP) | ATP + DGMP ⇌ ADP + DGDP | cytosol | 2.7.4.13, 2.7.4.12, 2.7.4.8 | ECP_3746 | -
Nucleoside-diphosphate kinase (ATP:dGDP) | ATP + DGDP ⇌ ADP + DGTP | cytosol | 2.7.4.6 | ECP_0535 or ECP_2523 | -
Nucleoside triphosphate tripolyhydrolase | DGTP + H2O → Deoxyguanosine + Inorganic triphosphate | cytosol | 3.1.5.1 | ECP_0170 | -
Nucleoside triphosphate pyrophosphorylase (dgtp) | DGTP + H2O → DGMP + H+ + Diphosphate | cytosol | 3.6.1.-, 3.6.1.19, 3.6.1.9 | ECP_0101 or ECP_2762 | -
5'-nucleotidase (dGMP) | DGMP + H2O → Deoxyguanosine + Phosphate | cytosol | 3.1.3.5, 3.1.3.89 | ECP_2330 or ECP_2726 | -
Ribonucleoside-diphosphate reductase (GDP) (glutaredoxin) | GDP + Glutaredoxin (reduced) → DGDP + Glutaredoxin (oxidized) + H2O | cytosol | - | (ECP_0863 and (ECP_2640 and ECP_2641)) or (ECP_3711 and (ECP_2640 and ECP_2641)) or (ECP_1056 and (ECP_2640 and ECP_2641)) or (ECP_1599 and (ECP_2640 and ECP_2641)) | -
Ribonucleoside-diphosphate reductase (UDP) | Reduced thioredoxin + UDP → DUDP + H2O + Oxidized thioredoxin | cytosol | 1.17.4.1 | ((ECP_2277 and ECP_2278) and ECP_3973) or ((ECP_2277 and ECP_2278) and ECP_2584) | -
Ribonucleoside-diphosphate reductase (UDP) (glutaredoxin) | Glutaredoxin (reduced) + UDP → DUDP + Glutaredoxin (oxidized) + H2O | cytosol | - | (ECP_0863 and (ECP_2640 and ECP_2641)) or (ECP_1056 and (ECP_2640 and ECP_2641)) or (ECP_3711 and (ECP_2640 and ECP_2641)) or (ECP_1599 and (ECP_2640 and ECP_2641)) | -
Ribonucleoside-triphosphate reductase (ATP) (flavodoxin) | ATP + 2 Flavodoxin reduced + 2 H+ → DATP + 2 Flavodoxin semi oxidized + H2O | cytosol | - | (ECP_0705 and ECP_4133 and ECP_4487 and ECP_4486) or (ECP_2888 and ECP_4133 and ECP_4487 and ECP_4486) or (ECP_0705 and ECP_4487) or (ECP_2888 and ECP_4487) | -
Ribonucleoside-triphosphate reductase (GTP) (flavodoxin) | 2 Flavodoxin reduced + GTP + 2 H+ → DGTP + 2 Flavodoxin semi oxidized + H2O | cytosol | - | (ECP_0705 and ECP_4133 and ECP_4487 and ECP_4486) or (ECP_2888 and ECP_4133 and ECP_4487 and ECP_4486) or (ECP_0705 and ECP_4487) or (ECP_2888 and ECP_4487) | -

Genes: ECP_4467, ECP_1008, ECP_1567, ECP_3871, ECP_0535, ECP_3999, ECP_3483, ECP_3126, ECP_0530, ECP_0051, ECP_2883, ECP_1955, ECP_2182, ECP_2106, ECP_0412, ECP_0921, ECP_2105, ECP_3746, ECP_1090, ECP_2186, ECP_2185, ECP_1285, ECP_4766, ECP_4768, ECP_3738, ECP_2294, ECP_0538, ECP_2877, ECP_0267, ECP_0133, ECP_0028, ECP_2860, ECP_2861, ECP_2862, ECP_2523, ECP_1007, ECP_1523, ECP_0669, ECP_2762, ECP_2948, ECP_0170, ECP_2330, ECP_2726, ECP_4757, ECP_0541, ECP_4283, ECP_4405, ECP_4780, ECP_0985, ECP_0101, ECP_1705, ECP_1809, ECP_1485, ECP_1009, ECP_2430, ECP_4040, ECP_1011, ECP_1006, ECP_0705, ECP_4133, ECP_4487, ECP_4486, ECP_2888, ECP_2840, ECP_2277, ECP_2278, ECP_2584, ECP_3973, ECP_1056, ECP_2640, ECP_2641, ECP_3711, ECP_1599, ECP_0863, ECP_0179, ECP_2500, ECP_1010

Subsystem: Nucleotide Salvage Pathway